Nutrient and Energy Pathway Requirements for Surface Motility of Nonpathogenic and Uropathogenic Escherichia coli
Nutrient and Energy Pathway Requirements for Surface Motility of Nonpathogenic and Uropathogenic Escherichia coli. Sushmita Sudarshan, et al. J Bacteriol. 2021 Jun;203(11):e00467-20. PMC8117529, F3

Pathways of carbohydrate metabolism. Mutants with gene deletions that lack the indicated proteins were tested for surface motility. Enzyme abbreviations: AckA, acetate kinase; Eda, 2-keto-3-deoxygluconate 6-phosphate aldolase; Edd, phosphogluconate dehydratase; PckA, phosphoenolpyruvate carboxykinase; PfkA, phosphofructokinase isozyme A; Pta, phosphotransacetylase; PtsI, PtsH, and PtsG, components of the phosphotransferase system for glucose transport; SerB, phosphoserine phosphatase; Zwf, glucose-6-phosphate dehydrogenase. Metabolic intermediate abbreviations: acetyl-P, acetyl-phosphate; DHAP, dihydroxyacetone phosphate; GAP, glyceraldehyde-3-phosphate; Glu-6-P, glucose-6-phosphate; KDGP, 2-keto-3-deoxygluconate 6-phosphate; OAA, oxaloacetate; 6-P-gluconate, 6-phosphogluconate; PEP, phosphoenolpyruvate.
